RNA Polymerase I Transcription Initiation

Organism: Homo sapiens
Source: Reactome R-HSA-73762; GO: transcription initiation at RNA polymerase I promoter (GO:0006361)

During initiation the double-stranded DNA must be melted and transcription begins. SL1 forms and interacts with UBF-1 and the rDNA promoter. It is this platform that will recruit active RNA polymerase I to the SL1:phosphorlated UBF-1:rDNA promoter complex.
Mammalian rRNA genes are preceded by a terminator element that is recognized by the SL1 complex. This SL1 modulated acetylation of the basal Pol I transcription machinery has functional consequences suggesting that the reversible acetylation may be one way to regulate rDNA transcription.

Parent pathway: RNA Polymerase I Promoter Clearance

Steps in order:

(1) Formation of SL1
Equation: TBP + TAF1D + TAF1A + TAF1B + TAF1C => SL1
Takes place in: nucleoplasm
Human SL1 is a four subunit complex composed of the TATA-binding protein (TBP) and three TBP-associated factors (TAFs): TAF(1)110, TAF(1)63, and TAF(1)48. Note that none of these three TAFs for Pol I show any homology to the Pol II or Pol III TAFs. TAFs SL1 is a species specific factor.
Where:
  SL1 = complex of TBP, TAF1D, TAF1A, TAF1B, TAF1C
References, PMID: 17318177, 7801123, 2805069, 1547496
Leads to: step 2

(2) Acetylation of SL1
Equation: Ac-CoA + SL1 => CoA + Acetylated SL1
Takes place in: nucleoplasm
Catalysed by: PCAF, acetyltransferase activity (EC 2.3.1)
Acetylation of the TAFI63 subunit of SL1 by PCAF stimulates the association of TAFI63 with DNA and stimulates pol I transcription in vitro. Conversely, deacetylation by the NAD+-dependent deacetylase Sir2 represses pol I transcription.
Where:
  Ac-CoA = acetyl-CoA(4-)
  CoA = coenzyme A(4-)
  Acetylated SL1 = complex of TBP, TAF1D, Ac-TAF1B, TAF1A, TAF1C
  Ac-TAF1B: with N6-acetyl-L-lysine
  PCAF = any of KAT2B, KAT2A
References, PMID: 11250901
Leads to: step 3
Leads on, in another pathway, to: SIRT1 deacetylates TAF1B in SL1 complex (in SIRT1 negatively regulates rRNA expression)

(3) Recruitment of Acetylated SL1 to phosUBF-1:rDNA Promoter
Equation: Acetylated SL1 + Phosphorylated UBF-1:rDNA promoter => Acetylayed SL1:PhosUBF-1:rDNA promoter
Takes place in: nucleoplasm
Activators (+): TTF-I:Sal Box:CSB:G9a:NuRD
Human SL1 does not bind to DNA itself, rather it is recruited to the rDNA promoter through a physical interaction with UBF-1. Phosphorylation of UBF-1 within the carboxy-terminal region is required for SL1 binding. SL1 consists of TATA-binding protein (TBP) and three associated factors (TAFIs). SL1 has no sequence-specific DNA binding activity its recruitment to the promoter being mediated by specific interactions with UBF. Once bound the SL1 complex makes direct contact with the DNA promoter and guides promoter-specific initiation.
Studies to identify the mechanistic relationship between SL1 and UBF-1 have indicated that the interaction between UBF-1 and SL1 is regulated by tumor suppressor proteins such as Rb and P53, although it has also been proposed that Rb prevents UBF-1 from binding to DNA itself.
Knockdown of CSB reduces recruitment of SL1 and RNA Polymerase I to active rRNA genes.
Where:
  Phosphorylated UBF-1:rDNA promoter = complex of rDNA Promoter, p-UBTF
  p-UBTF: with phosphorylated residue
  Acetylayed SL1:PhosUBF-1:rDNA promoter = complex of Acetylated SL1, Phosphorylated UBF-1:rDNA promoter
  TTF-I:Sal Box:CSB:G9a:NuRD = complex of EHMT2, NuRD complex, TTF-I:Sal Box, CSB dimer
  NuRD complex = complex of MTA1, MTA2, MTA3, (GATAD2A, GATAD2B), Mi-2, RBBP4, HDAC1:HDAC2, RBBP7, MBD3
  MTA1, MTA2, MTA3 = any of MTA1, MTA2, MTA3
  (GATAD2A, GATAD2B) = any of GATAD2A, GATAD2B
  Mi-2 = any of CHD4, CHD3
  HDAC1:HDAC2 = complex of HDAC2, HDAC1
  TTF-I:Sal Box = complex of TTF1, Sal Box (U13369) (DNA)
  CSB dimer = complex of 2 ERCC6
References, PMID: 11042686, 10082553, 7491500, 10913176, 11486020
Follows, from another pathway: Phosphorylation of UBF-1:rDNA Promoter (in RNA Polymerase I Promoter Opening)
Leads to: step 6

(4) Assembly of RNA Polymerase I Holoenzyme (human)
Equation: CD3EAP (POLR1G) + POLR1D + POLR1E + POLR2H + ZNRD1 (POLR1H) + POLR2E + POLR2L + POLR2K + POLR1B + POLR1A + POLR1C + TWISTNB (POLR1F) + POLR2F => RNA Polymerase I Holoenzyme
Takes place in: nucleoplasm
At the beginning of this reaction, 1 molecule of each of POLR1A (RPA190, A194), POLR1B (RPA135), POLR1C (RPA40), POLR1D (RPA19), POLR1E (PAF53, RPA49), POLR2E (RPB5), POLR2F (RPB6), POLR2H (RPB8), POLR2K (RPABC4, RPB12), POLR2L (RPB10), TWISTNB (RPA43), CD3EAP (CAST, PAF49), and ZNRD1 (RPA12) are present. At the end of this reaction, 1 molecule of 'RNA Polymerase I Holoenzyme (Human)' is present.
This reaction takes place in the 'nucleolus'.
Where:
  RNA Polymerase I Holoenzyme = complex of POLR1D, CD3EAP (POLR1G), POLR1E, POLR2H, ZNRD1 (POLR1H), POLR2E, POLR2L, POLR2K, POLR1B, POLR1A, POLR1C, TWISTNB (POLR1F), POLR2F
Leads to: step 5

(5) Binding of RRN3 to RNA Polymerase I
Equation: Rrn3 + RNA Polymerase I Holoenzyme => Active RNA Polymerase I
Takes place in: nucleoplasm
After the assembly of the RNA Polymerase I Holoenzyme, Rrn3 binding occurs (Engel et al. 2016, Pilsl et al. 2016).
Where:
  Active RNA Polymerase I = complex of Rrn3, RNA Polymerase I Holoenzyme
References, PMID: 27418309, 27418187
Leads to: step 6

(6) Recruitment of Active RNA Polymerase I to SL1:phos.UBF-1:rDNA Promoter
Equation: Acetylayed SL1:PhosUBF-1:rDNA promoter + Active RNA Polymerase I + TFIIH => RNA Polymerase I Transcription Initiation complex
Takes place in: nucleoplasm
Composed of Acetylated SL1, phosphorylated UBF-1 bound the rDNA promoter as well as the active RNA polymerase holoenzyme, rrn3 and TFIIH the transcription initiation complex is complete. The assembly picture is incomplete, as the point at which TFIIH joins the complex is unknown, though by the time that this complex is formed TFIIH is present (it has been included at this step for completeness). This forms the transcriptionally active enzyme, that is capable of initiating transcription from the rDNA promoter.
Where:
  TFIIH = complex of GTF2H2, GTF2H5, ERCC2, ERCC3, GTF2H4, CAK, GTF2H1, GTF2H3
  CAK = complex of CDK7, MNAT1, CCNH
  RNA Polymerase I Transcription Initiation complex = complex of Active RNA Polymerase I, Acetylayed SL1:PhosUBF-1:rDNA promoter, TFIIH
References, PMID: 12393749
Leads on, in another pathway, to: Loss of Rrn3 from RNA Polymerase I promoter escape complex (in RNA Polymerase I Promoter Escape)

Genes (48): CCNH, CDK7, CHD3, CHD4, EHMT2, ERCC2, ERCC3, ERCC6, GATAD2A, GATAD2B, GTF2H1, GTF2H2, GTF2H3, GTF2H4, GTF2H5, HDAC1, HDAC2, KAT2A, KAT2B, MBD3, MNAT1, MTA1, MTA2, MTA3, POLR1A, POLR1B, POLR1C, POLR1D, POLR1E, POLR1F, POLR1G, POLR1H, POLR2E, POLR2F, POLR2H, POLR2K, POLR2L, RBBP4, RBBP7, RRN3, TAF1A, TAF1B, TAF1C, TAF1D, TBP, TTF1, U13369, UBTF